ST6GALNAC1, ST6 (alpha-N-acetyl-neuraminyl-2,3-beta-galactosyl-1,3)-N-acetylgalactosaminide alpha-2,6-sialyltransferase 1 (Homo sapiens)

Lipid-related gene in the LIPID MAPS Proteome Database (LMP006325). Gene ID 55808. UniProt Q9NSC7.

Synonyms: HSY11339; SIAT7A; ST6GalNAcI; STYI
Map Location: 17q25.1
EC Number: 2.4.99.3
Summary: Glycosylation of proteins affects cell-cell interaction, interactions with the matrix, and the functions of intracellular molecules. ST6GALNAC1 transfers a sialic acid, N-acetylneuraminic acid (NeuAc), in an alpha-2,6 linkage to O-linked GalNAc residues. The cancer-associated sialyl-Tn (sTn) antigen is formed by ST6GALNAC1-catalyzed sialylation of GalNAc residues on mucins (Ikehara et al., 1999 [PubMed 10536037]; Sewell et al., 2006 [PubMed 16319059]).[supplied by OMIM, Mar 2008]
Catalytic Activity: CMP-N-acetylneuraminate + glycano-(1->3)-(N- acetyl-alpha-D-galactosaminyl)-glycoprotein = CMP + glycano- ((2->6)-alpha-N-acetylneuraminyl)-(N-acetyl-D-galactosaminyl)- glycoprotein.
Pathway: Protein modification; protein glycosylation.
Similarity: Belongs to the glycosyltransferase 29 family.
Subcellular Location: Golgi apparatus membrane ; Single-pass type II membrane protein .
KEGG pathways: Metabolic pathways; Mucin type O-Glycan biosynthesis
Reactome pathways: Sialic acid metabolism; Synthesis of substrates in N-glycan biosythesis
GO function: alpha-N-acetylgalactosaminide alpha-2,6-sialyltransferase activity (IEA); sialyltransferase activity (NAS)
GO process: oligosaccharide biosynthetic process (IEA); protein glycosylation (NAS); sialylation (NAS)
GO component: Golgi apparatus (IEA); integral component of membrane (IEA)
Domains: Glycosyl transferase, family 29